Pathway: L-serine biosynthesis
Organism: Porphyromonas gingivalis (strain ATCC 33277 / DSM 20709 / CIP 103683 / JCM 12257 / NCTC 11834 / 2561)

Class: Amino-acid biosynthesis

Sub-pathway: L-serine from 3-phospho-D-glycerate
Step 2 of 3: Phosphoserine aminotransferase, gene serC (PGN_0612), UniProt B2RID6, EC 2.6.1.52
  O-phospho-L-serine + 2-oxoglutarate = 3-phosphooxypyruvate + L-glutamate [RHEA:14329]
  4-(phosphooxy)-L-threonine + 2-oxoglutarate = (R)-3-hydroxy-2-oxo-4-phosphooxybutanoate + L-glutamate [RHEA:16573]
  Cofactors: pyridoxal 5'-phosphate
  Location: Cytoplasm
  Evidence for the pathway: by sequence model
